Telbivudine Drug Metabolism (PW132383)

Organism: Homo sapiens
Category: Metabolic

Description:
Telbivudine is a drug that is not metabolized by the human body as determined by current research and biotransformer analysis. Telbivudine passes through the liver and is then excreted from the body mainly through the kidney.

Proteins:
Solute carrier organic anion transporter family member 1B1 (SLCO1B1, Q9Y6L6)

Compounds and other labels in the diagram:
Liver; Telbivudine

References:
PMID 29126136